apaziquone
organism not stated, Comparative Toxicogenomics Database, MeSH C060817

Interactions in context:
- NQO1 protein results in increased metabolism of apaziquone (PMID 7620217)
